Complex: EDNRA-EDNRB complex
Species: Homo sapiens
Database: CORUM
Functions: G protein-coupled receptor signaling pathway; endothelin receptor signaling pathway
Cell line: HEK293 cells
Purification: coimmunoprecipitation; fluorescent resonance energy transfer
Reference: PMID 18424490

Subunits (2):
- EDNRA (endothelin receptor type A): Endothelin-1 receptor
- EDNRB (endothelin receptor type B): Endothelin receptor type B
